Organism: Agrobacterium tumefaciens (strain Ach5)

Member: Tryptophan 2-monooxygenase, gene tms1, UniProt P0A3V2, EC 1.13.12.3
  L-tryptophan + O2 = indole-3-acetamide + CO2 + H2O [RHEA:16165]
  Cofactors: FMN
Member: Indoleacetamide hydrolase, gene tms2, UniProt P0A2X1, EC 3.5.1.-
  Function: Hydrolyzes indole-3-acetamide (IAM) into indole-3-acetic acid (IAA).

Pathway: auxin biosynthesis (plant hormone metabolism) in Agrobacterium tumefaciens (strain Ach5).
